L-tryptophan biosynthesis in Beutenbergia cavernae (strain ATCC BAA-8 / DSM 12333 / CCUG 43141 / JCM 11478 / NBRC 16432 / NCIMB 13614 / HKI 0122)

Class: Amino-acid biosynthesis

Sub-pathway: L-tryptophan from chorismate
Step 4 of 5: Indole-3-glycerol phosphate synthase, gene trpC (Bcav_2221), UniProt C5BV85, EC 4.1.1.48
  1-(2-carboxyphenylamino)-1-deoxy-D-ribulose 5-phosphate + H(+) = (1S,2R)-1-C-(indol-3-yl)glycerol 3-phosphate + CO2 + H2O [RHEA:23476]
  Evidence for the pathway: by sequence model
